Regulon: TalR regulon
Organism: Ralstonia eutropha JMP134
Source: RegPrecise 3
Regulator type: Transcription factor
Size: 3 genes in 2 operons
Method: comparative genomics reconstruction; positions are relative to the first gene's start codon
Biological process: L-talarate utilization
Effector: L-talarate
Regulator family: LacI
Regulator locus tag: Reut_B4642
Regulog: TalR - Ralstonia

Regulated operons:
- talD-tctC. Sites: GAATGACAACGTTAGCATTT at -85 (score 6.3); AAATGATAACGTTATCATTA at 35 (score 6.7). Genes: talD (Reut_B4643): L-talarate dehydratase (EC 4.2.1.-); tctC (Reut_B4644): Tripartite tricarboxylate transporter family receptor, putative transporter for L-talarate.
- talR. Sites: TAATGATAACGTTATCATTT at -201 (score 6.7); AAATGCTAACGTTGTCATTC at -81 (score 6.3). Genes: talR (Reut_B4642): Predicted L-talarate-specific transcriptional regulator, LacI family.
